Olfr1211 (MGI:MGI:3031045)
GO-CAM causal activity model. Organism: Mus musculus.

Annotated activities:
- Or4c15 acts causally upstream of or within G protein-coupled receptor signaling pathway [sequence alignment: PMID 14611657]
- Or4c15 acts causally upstream of or within sensory perception of smell [sequence alignment: PMID 14611657]
- Or4c15 has olfactory receptor activity [sequence alignment: PMID 14611657]
Other statements:
- Or4c15 (located in membrane) [sequence alignment: PMID 14611657]